Participants:
- taurodeoxycholate: CHEBI:36261; formula C26H44NO6S, charge -1; SMILES C[C@H](CCC(=O)NCCS(=O)(=O)[O-])[C@H]1CC[C@H]2[C@@H]3CC[C@@H]4C[C@H](O)CC[C@]4(C)[C@H]3C[C@H](O)[C@]12C
- H2O [water]: CHEBI:15377; formula H2O, charge 0; SMILES O
- deoxycholate: CHEBI:23614; formula C24H39O4, charge -1; SMILES C[C@H](CCC(=O)[O-])[C@H]1CC[C@H]2[C@@H]3CC[C@@H]4C[C@H](O)CC[C@]4(C)[C@H]3C[C@H](O)[C@]12C
- taurine [taurine zwitterion]: CHEBI:507393; formula C2H7NO3S, charge 0; SMILES [NH3+]CCS(=O)(=O)[O-]
Reaction SMILES (left to right): [H][C@]12CC[C@]3([H])[C@]([H])(C[C@H](O)[C@@]4(C)[C@@]3([H])CC[C@]4([H])[C@H](C)CCC(=O)NCCS(=O)(=O)[O-])[C@@]1(C)CC[C@@H](O)C2.[H]O[H]>>[H][C@]12CC[C@]3([H])[C@]([H])(C[C@H](O)[C@@]4(C)[C@@]3([H])CC[C@]4([H])[C@H](C)CCC(=O)[O-])[C@@]1(C)CC[C@@H](O)C2.[NH3+]CCS(=O)(=O)[O-]
Status: approved, chemically balanced.

Enzymes curated in Swiss-Prot (7 proteins, 7 organisms):
- Bifidobacterium longum: bsh, Bile salt hydrolase/transferase (Q9KK62; physiological direction left-to-right; experimental; PMID:10831430, PMID:16905539)
- Clostridium perfringens (strain 13 / Type A): cbh, Bile salt hydrolase/transferase (P54965; physiological direction left-to-right; experimental; PMID:15823032)
- Lactiplantibacillus plantarum (strain ATCC BAA-793 / NCIMB 8826 / WCFS1) (Lactobacillus plantarum): cbh, Bile salt hydrolase/transferase (Q06115; physiological direction left-to-right; experimental; PMID:1476424)
- Lactobacillus acidophilus: bsh, Conjugated bile acid hydrolase (A5HKP3; physiological direction left-to-right; experimental; PMID:18388461)
- Lactobacillus gasseri (strain ATCC 33323 / DSM 20243 / BCRC 14619 / CIP 102991 / JCM 1131 / KCTC 3163 / NCIMB 11718 / NCTC 13722 / AM63): bsh, Conjugated bile acid hydrolase (A0A805Z5R7; physiological direction left-to-right; experimental; PMID:34066735)
- Bifidobacterium animalis subsp. lactis (strain AD011): bsh, Bile salt hydrolase/transferase (B8DUI5; physiological direction left-to-right; by similarity)
- Bifidobacterium longum subsp. longum (strain ATCC 15707 / DSM 20219 / JCM 1217 / NCTC 11818 / E194b): bsh, Bile salt hydrolase/transferase (P0DXD2; physiological direction left-to-right; by similarity)

Literature: PMID:10831430

These participants make up RHEA:47556: taurodeoxycholate + H2O = deoxycholate + taurine
